Olfr599 (MGI:MGI:3030433)
GO-CAM causal activity model. Organism: Mus musculus.

Annotated activities:
- Or52ab4 acts causally upstream of or within sensory perception of smell [sequence alignment: PMID 14611657]
- Or52ab4 acts causally upstream of or within G protein-coupled receptor signaling pathway [sequence alignment: PMID 14611657]
- Or52ab4 has olfactory receptor activity [sequence alignment: PMID 14611657]
Other statements:
- Or52ab4 (located in membrane) [sequence alignment: PMID 14611657]